Pathway figure: Apoptotic effect and immune invasion of Porphyromonas gingivalis in OSCC [This figure was created using MedPeer (www
Paper: Oral microbiota: the overlooked catalyst in cancer initiation and progression. Xinlin Wang, et al. Front Cell Dev Biol. 2024;12(NA). PMC11769975, F5
Text mining of the figure suggests these Homo sapiens genes: BAD, NLRP3, BAX, STAT3

Caption: Apoptotic effect and immune invasion of Porphyromonas gingivalis in OSCC [This figure was created using MedPeer (www.medpeer.cn)]. Numerous anti-apoptotic pathways are activated by infection with Porphyromonas gingivalis. Bad mediated the mitochondrial release of cytochrome c and promoted apoptosis. The JAK1/Akt/Stat3 signaling pathway was activated to control the intrinsic death pathway of mitochondrial cells, and it was possible to inhibit the apoptosis of gingival epithelial cells by blocking the activation of effector protein caspase-3. Furthermore, apoptosis is inhibited by the activation of the P2RX7 receptor, cytochrome C release inhibition, and HSP27-mediated caspase-9 activation. Certain strains of P. gingivalis have the ability to induce T cell apoptosis and upregulate the expression of B7-H1 and B7-DC receptors, which may aid in the immune system’s escape from oral cancer
